Regulating IRES-mediated LamB1 translation during hepatocellular EMT and carcinoma progression
PDGF enhances IRES-mediated translation of Laminin B1 by cytoplasmic accumulation of La during epithelial to mesenchymal transition. Michaela Petz, et al. Nucleic Acids Res. 2012 Oct;40(19):9738-9749. PMC3479205, Figure 7

Model of regulating IRES-mediated LamB1 translation during hepatocellular EMT and carcinoma progression. PDGF signaling induced by TGF-β activates the MAPK/ERK pathway that predominantly regulates the cytoplasmic accumulation of La. PI3K/AKT might be additionally involved in the translocation of La to the cytoplasm (dashed lines). La binds as an ITAF to the minimal IRES motif and enhances IRES-mediated translation of LamB1 in EMT-transformed cells. Winded arrows indicate autocrine regulation of TGF-β and PDGF (top).
